PIK3CA: innate immunity interactions
Curated in InnateDB. Organism: Homo sapiens.

APPL1 interacts with PIK3CA (physical association). coimmunoprecipitation, epithelial cell, ovary cancer cell, PMID 10490823; proximity ligation assay, PMID 25241761
Complex of 3 interactors (physical association). coimmunoprecipitation, epithelial cell, pancreatic ductal carcinoma cell, PMID 16219695
HRAS physically interacts with PIK3CA (physical interaction). gst pull down, PMID 9150145; gst pull down, PMID 9113989; pull down, PMID 8665852; pull down, PMID 14724584; two hybrid, PMID 10783161
MIR203 interacts with PIK3CA (translational regulation; MIR203 rna, PIK3CA rna). enzymatic study, epithelial cell, lung adenocarcinoma cell line, PMID 24996183
PIK3CA interacts with PRDM1 (physical association; PIK3CA dna). chromatin immunoprecipitation assay, B cell, plasmacytoma cell line, PMID 20421211
PIK3CA physically interacts with ESR1 (physical interaction). coimmunoprecipitation, epithelial cell, aorta, PMID 11029009
PIK3R1 physically interacts with PIK3CA (physical interaction). gst pull down, PMID 15932879; anti tag coimmunoprecipitation, T cell, T-lymphocyte cell line, PMID 11526404; coimmunoprecipitation, platelet, blood, PMID 12147247; pull down, PMID 7929193; pull down, PMID 19805105; pull down, PMID 16135792; anti tag coimmunoprecipitation, PMID 20713702
PIK3R2 physically interacts with PIK3CA (physical interaction). coimmunoprecipitation, platelet, blood, PMID 12147247
Phosphorylation of PIK3R1 by PIK3CA (phosphorylation; PIK3CA as enzyme, PIK3R1 as enzyme target). anti tag coimmunoprecipitation, kidney cell line, PMID 14729945
TICAM1 physically interacts with PIK3CA (physical interaction). anti tag coimmunoprecipitation, kidney cell line, PMID 15940673